RHEA:42500: (6R)-L-erythro-5,6,7,8-tetrahydrobiopterin + NADP(+) = 6-lactoyl-5,6,7,8-tetrahydropterin + NADPH + H(+)

Left side:
- (6R)-L-erythro-5,6,7,8-tetrahydrobiopterin [sapropterin]: CHEBI:59560; formula C9H15N5O3, charge 0; SMILES C[C@H](O)[C@H](O)[C@H]1CNc2nc(N)[nH]c(=O)c2N1
- NADP(+) [NADP(3−)]: CHEBI:58349; formula C21H25N7O17P3, charge -3; SMILES NC(=O)c1ccc[n+]([C@@H]2O[C@H](COP(=O)([O-])OP(=O)([O-])OC[C@H]3O[C@@H](n4cnc5c(N)ncnc54)[C@H](OP(=O)([O-])[O-])[C@@H]3O)[C@@H](O)[C@H]2O)c1
Right side:
- 6-lactoyl-5,6,7,8-tetrahydropterin [(6R)-6-lactoyl-5,6,7,8-tetrahydropterin]: CHEBI:136565; formula C9H13N5O3, charge 0; SMILES CC(O)C(=O)[C@H]1CNc2nc(N)[nH]c(=O)c2N1
- NADPH [NADPH(4−)]: CHEBI:57783; formula C21H26N7O17P3, charge -4; SMILES NC(=O)C1=CN([C@@H]2O[C@H](COP(=O)([O-])OP(=O)([O-])OC[C@H]3O[C@@H](n4cnc5c(N)ncnc54)[C@H](OP(=O)([O-])[O-])[C@@H]3O)[C@@H](O)[C@H]2O)C=CC1
- H(+) [hydron]: CHEBI:15378; formula H, charge 1; SMILES [H+]
Reaction SMILES (left to right): [H][C@]1([C@@H](O)[C@H](C)O)CNC2=C(N1)C(=O)N/C(N)=N\2.NC(=O)C1=CC=C[N+]([C@@H]2O[C@H](COP(=O)([O-])OP(=O)([O-])OC[C@H]3O[C@@H](N4C=NC5=C4N=CN=C5N)[C@H](OP(=O)([O-])[O-])[C@@H]3O)[C@@H](O)[C@H]2O)=C1>>[H][C@]1(C(=O)C(C)O)CNC2=C(N1)C(=O)NC(N)=N2.NC(=O)C1=CN([C@@H]2O[C@H](COP(=O)([O-])OP(=O)([O-])OC[C@H]3O[C@@H](N4C=NC5=C4N=CN=C5N)[C@H](OP(=O)([O-])[O-])[C@@H]3O)[C@@H](O)[C@H]2O)C=CC1.[H+]
Status: approved, chemically balanced.
Gene Ontology function: GO:0004090 carbonyl reductase (NADPH) activity
Cross-references: MetaCyc RXN-8854; KEGG R01813
Comment: RHEA:42500 part of RHEA:32627
Specific form of: a secondary alcohol + NADP(+) = a ketone + NADPH + H(+) (RHEA:19257)

Literature: PMID:11825621
